# beta-D-glucosyl crocetin beta-1,6-glucosyltransferase
EC 2.4.1.330
Class: Transferases > Glycosyltransferases > Hexosyltransferases
Systematic name: UDP-alpha-D-glucose:beta-D-glucosyl crocetin beta-1,6-glucosyltransferase
Also called: UGT94E5; UDP-glucose:crocetin glucosyl ester glucosyltransferasee

Reaction:
(1) UDP-alpha-D-glucose + beta-D-glucosyl crocetin = UDP + beta-D-gentiobiosyl crocetin
(2) UDP-alpha-D-glucose + bis(beta-D-glucosyl) crocetin = UDP + beta-D-gentiobiosyl beta-D-glucosyl crocetin
(3) UDP-alpha-D-glucose + beta-D-gentiobiosyl beta-D-glucosyl crocetin = UDP + crocin

Reactions in KEGG:
UDP-glucose + beta-D-Glucosyl crocetin <=> UDP + beta-D-Gentiobiosyl crocetin (R10988)
UDP-glucose + Bis(beta-D-glucosyl) crocetin <=> UDP + trans-Crocetin (beta-D-glucosyl) (beta-D-gentibiosyl) ester (R10989)
UDP-glucose + trans-Crocetin (beta-D-glucosyl) (beta-D-gentibiosyl) ester <=> UDP + Crocin (R10990)

Substrates:
UDP-alpha-D-glucose; beta-D-glucosyl crocetin; bis(beta-D-glucosyl) crocetin; beta-D-gentiobiosyl beta-D-glucosyl crocetin

Products:
UDP; beta-D-gentiobiosyl crocetin; beta-D-gentiobiosyl beta-D-glucosyl crocetin; crocin

Pathways:
Biosynthesis of various plant secondary metabolites (map00999)
Metabolic pathways (map01100)
Biosynthesis of secondary metabolites (map01110)

Comment:
The enzyme, characterized from the plant Gardenia jasminoides, adds a glucose to several crocetin glycosyl esters, but not to crocetin (cf. EC 2.4.1.271, crocetin glucosyltransferase).

Orthologs:
beta-D-glucosyl crocetin beta-1,6-glucosyltransferase (UGT94E5, K21354)

History:
EC 2.4.1.330 created 2014

References:
Nagatoshi M et al. UGT75L6 and UGT94E5 mediate sequential glucosylation of crocetin to crocin in Gardenia jasminoides. FEBS Lett 586:1055-61 (2012) PMID:22569263
